Pathway: UDP-N-acetyl-alpha-D-glucosamine biosynthesis
Organism: Mycobacterium avium (strain 104)

Class: Nucleotide-sugar biosynthesis

Sub-pathway: N-acetyl-alpha-D-glucosamine 1-phosphate from alpha-D-glucosamine 6-phosphate (route II)
Step 2 of 2: Bifunctional protein GlmU, gene glmU (MAV_1157), UniProt A0QBW9, EC 2.7.7.23, 2.3.1.157
  alpha-D-glucosamine 1-phosphate + acetyl-CoA = N-acetyl-alpha-D-glucosamine 1-phosphate + CoA + H(+) [RHEA:13725]
  N-acetyl-alpha-D-glucosamine 1-phosphate + UTP + H(+) = UDP-N-acetyl-alpha-D-glucosamine + diphosphate [RHEA:13509]
  Cofactors: Mg(2+)
  Location: Cytoplasm
  Function: Catalyzes the last two sequential reactions in the de novo biosynthetic pathway for UDP-N-acetylglucosamine (UDP-GlcNAc). The C-terminal domain catalyzes the transfer of acetyl group from acetyl coenzyme A to glucosamine-1-phosphate (GlcN-1-P) to produce N-acetylglucosamine-1-phosphate (GlcNAc-1-P), which is converted into UDP-GlcNAc by the transfer of uridine 5-monophosphate (from uridine 5-triphosphate), a reaction catalyzed by the N-terminal domain.
  Evidence for the pathway: by sequence model

Sub-pathway: UDP-N-acetyl-alpha-D-glucosamine from N-acetyl-alpha-D-glucosamine 1-phosphate
Step 1 of 1: Bifunctional protein GlmU, gene glmU (MAV_1157), UniProt A0QBW9, EC 2.7.7.23, 2.3.1.157
  alpha-D-glucosamine 1-phosphate + acetyl-CoA = N-acetyl-alpha-D-glucosamine 1-phosphate + CoA + H(+) [RHEA:13725]
  N-acetyl-alpha-D-glucosamine 1-phosphate + UTP + H(+) = UDP-N-acetyl-alpha-D-glucosamine + diphosphate [RHEA:13509]
  Cofactors: Mg(2+)
  Location: Cytoplasm
  Evidence for the pathway: by sequence model
